EC 1.3.1.21: 7-dehydrocholesterol reductase (BRENDA) (part 3 of 3)
Reaction: cholesterol + NADP+ = cholesta-5,7-dien-3beta-ol + NADPH + H+

Protein in Bombyx mori: nvd-Bm (Q1JUZ2) [Yoshiyama-Yanagawa 2011]
Substrates and products in Bombyx mori: cholesterol + O2 + NAD(P)H + H+ -> cholesta-5,7-dien-3beta-ol + NAD(P)+ + 2 H2O [Yoshiyama-Yanagawa 2011]
Function in Bombyx mori: physiological function (wild-type Bombyx mori enzyme rescues the lethality of Drosophila melanogaster animals treated with RNAi against the nvd gene, whereas Bombyx mori mutants H190A and H282A do not) [Yoshiyama-Yanagawa 2011]
Localisation in Bombyx mori: microsome [Yoshiyama-Yanagawa 2011]
Variants in Bombyx mori: H190A (mutation within Rieske [2Fe-2S]-motif, complete loss of activity) [Yoshiyama-Yanagawa 2011]; H282A (mutation within non-heme Fe(II) binding motif, complete loss of activity) [Yoshiyama-Yanagawa 2011]
Cloning in Bombyx mori: expression in S2 cell [Yoshiyama-Yanagawa 2011]
Names used in Bombyx mori: Neverland [Yoshiyama-Yanagawa 2011]; Nvd [Yoshiyama-Yanagawa 2011]

Protein in Mesocricetus auratus: studied in [Prabhu 2017]
Natural substrates and products in Mesocricetus auratus: cholesterol + NADP+ -> cholesta-5,7-dien-3beta-ol + NADPH + H+ [Prabhu 2017]
Substrates and products in Mesocricetus auratus: cholesterol + NADP+ -> cholesta-5,7-dien-3beta-ol + NADPH + H+ [Prabhu 2017]
Cofactors in Mesocricetus auratus: NADP+ [Prabhu 2017]
Function in Mesocricetus auratus: physiological function the terminal enzyme of cholesterol synthesis is essential for embryonic development [Prabhu 2017]
Source tissue in Mesocricetus auratus: CHO-7 cell [Prabhu 2017]
Post-translational modification in Mesocricetus auratus: phosphoprotein [Prabhu 2017]
Stability in Mesocricetus auratus: inhibition of AMP-activated protein kinase or protein kinase A abolishes enzyme activity [Prabhu 2017]
Names used in Mesocricetus auratus: Dhcr7 [Prabhu 2017]

Protein in Mortierella alpina: A4F244 [Zhang 2007]
Substrates and products in Mortierella alpina: 7-dehydrodesmosterol + NADPH -> desmosterol + NADP+ (product: desmosterol is cholesta-5,24-dienol) [Zhang 2007]; cholesta-5,7-dien-3beta-ol + NADPH -> cholesterol + NADP+ [Zhang 2007]; ergosta-5,7-dienol + NADPH -> ergosta-5-enol + NADP+ [Zhang 2007]
Cofactors in Mortierella alpina: NADPH [Zhang 2007]
Molecular weight in Mortierella alpina: 53970 Da (calculated from amino acid sequence) [Zhang 2007]
Cloning in Mortierella alpina: expressed in Saccharomyces cerevisiae [Zhang 2007]
Names used in Mortierella alpina: sterol DELTA7 reductase [Zhang 2007]

Protein in Xenopus laevis: large isoform Xdhcr7-L [Tadjuidje 2006]; studied in [Koide 2006]
Source tissue in Xenopus laevis: notochord (during early embryonic development, the expression of Xdhcr7 is first of all spatially restricted to the Spemanns organizer and later to the notochord. In both tissues, Xdhcr7 is coexpressed with Sonic hedgehog, Shh) [Tadjuidje 2006]; Spemanns organizer (during early embryonic development, the expression of Xdhcr7 is first of all spatially restricted to the Spemanns organizer and later to the notochord. In both tissues, Xdhcr7 is coexpressed with Sonic hedgehog, Shh) [Tadjuidje 2006]; embryo (coexpression of enzyme and Sonic Hedgehog, Shh, during midline development in embryo. Enzyme functions as an negative regulator in Hedghog signaling at the level or downstream of Smoothend and affects intracellular Hedgehog signaling) [Koide 2006]
Variants in Xenopus laevis: knock down of enzyme synthesis by an antisense morpholino oligonucleotide. Inhibition of enzyme synthesis results in disturbance of the expression of eyefield marker genes in the early neurula stage embryos, and alters brain development, as the expression of Xgsh1, which demarcates the intermediate neurons, and that of Xnkx2.2, a ventral forebrain marker, are significantly reduced. Overexpression of large isoform Xdhcr7-L results in an impairment of eye development [Tadjuidje 2006]

Protein in Tetrahymena thermophila: TTHERM_00310640 (I7ML19) [Najle 2013]
Substrates and products in Tetrahymena thermophila: cholesterol + NADP+ -> cholesta-5,7-dien-3-beta-ol + NADPH + H+ [Najle 2013]
Function in Tetrahymena thermophila: physiological function (a knock out strain shows no differences in growth rates nor cell shape, neither in the presence nor in the absence of added sterols.Sterols found in wild-type are 83.44% cholesta-5,7,22-trien-3beta-ol as the major derivative, besides cholesterol itself, 0.55% cholesta-5,7-dien-3beta-ol and 3.84% cholesta-5,22-dien-3beta-ol. In contrast, in the KODES7 cell line, the only conversion product recovered is 92.76% 22-dehydrocholesterol) [Najle 2013]
Localisation in Tetrahymena thermophila: membrane [Najle 2013]
Names used in Tetrahymena thermophila: Des7 [Najle 2013]

Protein in Cucumis sativus: A0A0A0KC98 [Zhang 2021]
Function in Cucumis sativus: physiological function (gene mutation leads to a compact plant architecture (cpa) mutant that displays an extremely dwarf phenotype with shortened internode and petiole, darkened and wrinkled leaf) [Zhang 2021]
Localisation in Cucumis sativus: plasma membrane [Zhang 2021]
Names used in Cucumis sativus: Csa7G447780 [Zhang 2021]; DWF5 [Zhang 2021]

Protein in Mortierella alpina 1S-4: A4F244 [Zhang 2007]
Substrates and products in Mortierella alpina 1S-4: 7-dehydrodesmosterol + NADPH -> desmosterol + NADP+ (product: desmosterol is cholesta-5,24-dienol) [Zhang 2007]; cholesta-5,7-dien-3beta-ol + NADPH -> cholesterol + NADP+ [Zhang 2007]; ergosta-5,7-dienol + NADPH -> ergosta-5-enol + NADP+ [Zhang 2007]

Protein in Mus musculus C57BL/6: studied in [Serra 2010]

References:
[Tadjuidje 2006] Tadjuidje, E.; Hollemann, T. Cholesterol homeostasis in development: The role of Xenopus 7-dehydrocholesterol reductase (Xdhcr7) in neural development (2006), Dev. Dyn., 235, 2095-2110.
[Koide 2006] Koide, T.; Hayata, T.; Cho, K.W.Y. Negative regulation of Hedgehog signaling by the cholesterogenic enzyme 7-dehydrocholesterol reductase (2006), Development, 133, 2395-2405.
[Zhang 2007] Zhang, S.; Sakuradani, E.; Shimizu, S. Identification of a sterol DELTA7 reductase gene involved in desmosterol biosynthesis in Mortierella alpina 1S-4 (2007), Appl. Environ. Microbiol., 73, 1736-1741.
[Serra 2010] Serra, M.; Matabosch, X.; Ying, L.; Watson, G.; Shackleton, C. Hair and skin sterols in normal mice and those with deficient dehydrosterol reductase (DHCR7), the enzyme associated with Smith-Lemli-Opitz syndrome (2010), J. Steroid Biochem. Mol. Biol., 122, 318-325.
[Yoshiyama-Yanagawa 2011] Yoshiyama-Yanagawa, T.; Enya, S.; Shimada-Niwa, Y.; Yaguchi, S.; Haramoto, Y.; Matsuya, T.; Shiomi, K.; Sasakura, Y.; Takahashi, S.; Asashima, M.; Kataoka, H.; Niwa, R. The conserved Rieske oxygenase DAF-36/Neverland is a novel cholesterol-metabolizing enzyme (2011), J. Biol. Chem., 286, 25756-25762.
[Najle 2013] Najle, S.R.; Nusblat, A.D.; Nudel, C.B.; Uttaro, A.D. The sterol-C7 desaturase from the ciliate Tetrahymena thermophila is a Rieske oxygenase, which is highly conserved in animals (2013), Mol. Biol. Evol., 30, 1630-1643.
[Prabhu 2017] Prabhu, A.V.; Luu, W.; Sharpe, L.J.; Brown, A.J. Phosphorylation regulates activity of 7-dehydrocholesterol reductase (DHCR7), a terminal enzyme of cholesterol synthesis (2017), J. Steroid Biochem. Mol. Biol., 165, 363-368.
[Zhang 2021] Zhang, M.; Song, M.; Cheng, F.; Yang, Z.; Davoudi, M.; Chen, J.; Lou, Q. Identification of a putative candidate gene encoding 7-dehydrocholesterol reductase involved in brassinosteroids biosynthesis for compact plant architecture in Cucumber (Cucumis sativus L.) (2021), Theor. Appl. Genet., 134, 2023-2034 .